EC 5.3.3.11: isopiperitenone DELTA-isomerase (BRENDA)
Reaction: isopiperitenone = Piperitenone
Class: Isomerases > Intramolecular oxidoreductases > Transposing C=C bonds
Synonyms: Isomerase, isopiperitenone, Isopiperitenone isomerase

Protein:
- Mentha x piperita [Kjonaas 1985]

Reaction and mechanism:
- Isopiperitenone = piperitenone (double bond migration catalyzed by this enzyme involves an intramolecular 1,3-hydrogen transfer); Mentha x piperita [Kjonaas 1985]

Natural substrates and products:
- Isopiperitenone -> ? (key step in the metabolic pathway for the conversion of the initially formed cyclic olefin (+/-)-limonene, to (-)-menthol and related monoterpenes characteristic of peppermint); Mentha x piperita [Kjonaas 1985]

Substrates and products:
- Isopiperitenone -> Piperitenone; Mentha x piperita [Kjonaas 1985]

Inhibitors (-):
- NEM; Mentha x piperita [Kjonaas 1985]
- p-hydroxymercuribenzoate; Mentha x piperita [Kjonaas 1985]

KM:
- 0.27 mM for isopiperitenone; Mentha x piperita [Kjonaas 1985]

Source tissue:
- leaf; Mentha x piperita [Kjonaas 1985]

Molecular weight:
- 54000 Da (gel filtration); Mentha x piperita [Kjonaas 1985]

pH optimum:
- 7.5-8.5; Mentha x piperita [Kjonaas 1985]

pH range:
- 7-9 (half-maximal activities at pH 7 and 9); Mentha x piperita [Kjonaas 1985]

Stability:
- stable to dialysis at pH 5.5-9.5; Mentha x piperita [Kjonaas 1985]

Purification:
- partial; Mentha x piperita [Kjonaas 1985]

References:
[Kjonaas 1985] Kjonaas, R.B.; Venkatachalam, K.V.; Croteau, R. Metabolism of monoterpenes: oxidation of isopiperitenol to isopiperitenone, and subsequent isomerization to piperitenone by soluble enzyme preparations from peppermint (Mentha piperita) leaves (1985), Arch. Biochem. Biophys., 238, 49-60.